EC 3.2.1.17: lysozyme (BRENDA) (part 11 of 14)

Thermal stability (continued):
- 70 °C (10 min, about 30% loss of activity); Rhea americana [Pooart 2005]
- 70 °C (30 min, about 15% loss of activity); Bufo gargarizans andrewsi [Zhao 2006]
- 70 °C (80% loss of activity after 10 min); Tequatrovirus T4 [Jensen 1972]
- 70 °C (90% loss of activity after 5 min); Lederbergvirus P22 [Koteswara Rao 1971]
- 76 °C (mid-transition temperature is 76.3°C for S6K-lysozyme and 76.0°C for S7-lysozyme); Gallus gallus [Xu 2004]
- 77 °C (mid-transition temperature of wild-type enzyme); Gallus gallus [Xu 2004]
- 78-90 °C (melting temperature at pH 3.0. The enzyme hydrolyzes at 90°C); Gallus gallus [Sharma 2016]
- 80 °C (10 min, about 45% loss of activity); Rhea americana [Pooart 2005]
- 80 °C (10 min, about 50% loss of activity); Struthio camelus [Pooart 2005]
- 80 °C (30 min, about 60% of maximal activity); Bufo gargarizans andrewsi [Zhao 2006]
- 80 °C (83% of activity of that at 25°C, more stable than hen lysozyme); Nilssonia gangetica [Gayen 1977]
- 80 °C (purified enzyme, pH 6.0, 10-30 min, loss of 45% activity); Ruditapes philippinarum [Kim 2012]
- 80 °C (the activity of lysozyme dimer remains constant up to 10 min); Gallus gallus [Yaghoubi 2007]
- 85 °C (purified enzyme, pH 6.2, inactivation after 60 min); Gallus gallus [Moghadam 2011]
- 90 °C (180 min, about 35% loss of activity); Amyda cartilaginea [Thammasirirak 2006]
- 90 °C (3 h, 70% loss of activity); Salmo salar [Kyomuhendo 2007]
- 90 °C (3 h, about 45% loss of activity, isoenzyme SSTL A); Pelodiscus sinensis [Thammasirirak 2006]
- 90 °C (30 min, 11% loss of activity); Liolophura japonica [Miyauchi 2007]
- 90 °C (30 min, 55% loss of activity); Saxidomus purpurata [Miyauchi 2006]
- 90 °C (30 min, 69% loss of activity); Monodonta labio [Miyauchi 2007]
- 90 °C (30 min, 72% loss of activity); Omphalius pfeifferi [Miyauchi 2007]
- 90 °C (60 min, about 60% loss of activity); Chelonia mydas [Thammasirirak 2006]
- 90 °C (90 min, about 70% loss of activity, isoenzyme SSTL B); Pelodiscus sinensis [Thammasirirak 2006]
- 90 °C (about 60% loss of activity after 60 min, about 80% loss of activity after180 min); Struthio camelus, Rhea americana [Pooart 2005]
- 95 °C (1 h, 38.6% residual activity in absence of 2-mercaptoethanol, 93.8% residual activity in presence of 2-mercaptoethanol); Thermus virus IN93 [Matsushita 2008]

Stability:
- at high concentrations or in presence of albumin, lyophilized or desalted without loss of activity; Oncorhynchus mykiss [Grinde 1988]
- during egg storage, lysozyme activity is strongly decreased from day 10 day; Gallus gallus [Sheng 2016]
- effects of freezing, thawing and freeze-drying are negligible; Bos taurus [Pahud 1982]
- lysozymes C unusually resistant to inactivation by pepsin; Ruminantia, Bos taurus, Ovis aries, Cervidae [Dobson 1984]
- microwave thermal modification of lysozyme can increase the formation of oligomers in comparison to conventional physical heating, improving the enzyme's hydrophobicity by the use of this heat source for physicochemical modification; Gallus gallus [Yang 2019]
- Na+ and Mg2+ exert a stabilizing effect; Bacteriophage sp. [Tsugita 1971]
- the 295 nm damage threshold of lysozyme lies between 0.0001 and 0.0003 mW. Gold nanoparticles coated; Gallus gallus [Oliveira Silva 2015]
- the addition of guanidine hydrochloride accelerates strongly the lysozyme fibril formation. The addition of urea does not lead to lysozyme unfolding but can change the protein tertiary structure to a certain extent; Gallus gallus [Tihonov 2015]
- the apo-form of the enzyme is marginally stable; Equus caballus [Permyakov 2010]
- the effects of sugars trehalose, maltose, and sucrose on the protein conformation are relatively weak, in agreement with the preferential hydration of lysozyme. Sugars seem to increase significantly the relaxation times of the protein. These effects are correlated to the fractional solvent accessibilities of lysozyme residues and further support the slaving of protein dynamics; Gallus gallus [Lerbret 2007]
- the enzyme complexed to heparin shows a significantly reduced physical stability when stored at 37°C for 12 weeks; Gallus gallus [van de Weert 2004]
- with hyaluronic acid and oleic acid efficiently protect lysozyme from the photochemical effects of UVB light; Gallus gallus [Oliveira Silva 2015]

Storage:
- 25°C, purified enzyme in sodium acetate buffer (50 mM, pH 5.6), 30 days, more than 90% loss of activity; Brassica oleracea [Manikandan 2015]
- 37°C, purified enzyme in sodium acetate buffer (50 mM, pH 5.6), 30 days, complete loss of activity; Brassica oleracea [Manikandan 2015]
- 4°C, purified enzyme in sodium acetate buffer (50 mM, pH 5.6), 30 days, 19% loss of activity; Brassica oleracea [Manikandan 2015]
- 4°C, storage for over a month without loss of activity; Pseudomonas phage phiKMV [Lavigne 2004]
- no significant loss of the activity after 6 months of frozen storage for both wild-type and two-active site lysozyme; Homo sapiens [Li 2007]
- several months, at -20°C, 0.1% bovine serum albumin; Oryctolagus cuniculus [Carroll 1979]
- several weeks at -20°C; Triticum aestivum [Audy 1988]

Crystal structure:
- 1.9 A resolution, space group P212121. Positions of P104 in the substrate subsite A and other amino acids in the subsites E and F differ from those of hen egg white, while the overall stuctures are very similar; Pelodiscus sinensis [Siritapetawee 2009]
- asparagine and glutamine side-chain conformation in solution and crystal: a comparison for hen egg-white lysozyme using residual dipolar couplings; Gallus gallus [Higman 2004]
- atomic and molecular displacements; Gallus gallus [Doucet 1987]
- comparison of native and A-states; Equus caballus [Morozova-Roche 1997]
- crystal structure of mutant N44Q/N47Q/N49Q/N68Q/N103Q is substantially identical to that of the wild type, and the substitutions of Asn to Gln are appropriate for the folding and structural analyses of this protein; Canis lupus familiaris [Nonaka 2008]
- crystallization and X-ray characterization of chemically glycosylated hen egg-white lysozyme; Gallus gallus [Lopez-Jaramillo 2005]
- crystallization conditions; Gallus gallus [Ries-Kautt 1989]
- crystallization data in complex with membrane bound lysozyme inhibitor of C-type lysozyme MliC. The invariant loop of MliC plays a crucial role in the inhibition by its insertion to the active site cleft of the lysozyme, where the loop forms hydrogen and ionic bonds with the catalytic residues; Gallus gallus [Yum 2009]
- crystallographic studies of denaturation and renaturation; Gallus gallus [Yonath 1977a, Yonath 1977b]
- determinatipon of crystallization phase diagrams at pH 2.5, pH 6.0, and pH 7.5. At pH values below 4.5, the border between the metastable region and the nucleation region shifts to the lower precipitant concentration in the phase diagramm and at pH values above 4.5, the border shifts to higher precipitant concentrations. The qualities of crystals at different pH values are more or less equivalent; Gallus gallus [Iwai 2008]
- hanging drop method; Gallus gallus [Byrne 2010]
- hanging drop method and nanotemplate crystallization method. Crystals grown by the nanostructured template method appear radiation-resistant; Gallus gallus [Pechkova 2005]
- hanging drop method, crystals of native enzyme and enzyme in complex with various alcohols (ethanol, 1-butanol, 1-pentanol, 2-propanol or TFE). Although the alcohols have very little effect on the conformation of the overall protein structure, they profoundly affect protein hydration and disorder of the bound water. Increasing order of hydrophobicity of alcohols is directly proportional to the higher number of weakly bound waters in the protein; Gallus gallus [Deshpande 2005]
- hanging drop vapor diffusion method; Bacillus anthracis, Gadus morhua [Martinez-Fleites 2009, Helland 2009]
- hanging drop vapor diffusion method, using 100 mM NH4H2PO4, 100 mM Tris pH 8.8, 45% 2-methyl-2,4-pentanediol; Anas platyrhynchos [Langley 2017]
- hanging drop vapor diffusion method, using 2.8-3.0% (w/v) (about 0.35 M) sodium nitrate; Gallus gallus [Atakisi 2018]
- hangingdrop and sitting-drop vapour-diffusion methods; Streptococcus pneumoniae [Niu 2010]
- hexagonal crystal crystallize from a saturated sodium nitrate solution at pH 8.4, crystals belong to space group P6(1)22, with unit-cell parameters a = b = 85.64, c = 67.93 A. 1.46 A resolution; Gallus gallus [Brinkmann 2006]
- in complex with arginine and benzyl alcohol, at 45°C, hanging drop vapor diffusion method; Gallus gallus [Sharma 2016]
- in complex with Ni2+ ions, sitting drop vapor diffusion method, using 20% (w/v) PEG 6000, 100 mM MES pH 5.0; Tequatrovirus T4 [Boura 2017]
- kinetics and thermodynamics of lysozyme precipitation in ammonium sulfate solutions at pH 4 and 8 and room temperature. If sufficient time is allowed, microcrystals develop following an induction period after initial lysozyme precipitation, even up to ionic strengths of 8 M and at acidic pH, where lysozyme is refractory to crystallization in ammonium sulfate; Gallus gallus [Cheng 2006]
- measurement of lysozyme solubility in aqueous solutions as a function of NaCl, KCl, and NH4Cl concentrations at 25°C and pH 4.5. Simple model for the crystalline phase based on salt partitioning between solution and the hydrated protein crystal; Gallus gallus [Annunziata 2008]
- membrane crystallization of lysozyme under forced solution flow; Gallus gallus [Curcio 2005]
- modeling of complex with GlcNAcbeta(1-4)GlcNAcbeta(1-4)GlcNAcbeta(1-4)GlcNAcbeta(1-4)GlcNAcbeta(1-4)GlcNAcbeta; Anser anser [Hirakawa 2008]
- mutants K33A and K33N. The side chain of K33 in wild-type hydrogen bonds with N37 involved in the substrate-binding region. Orientation of N37 differs in mutants K33A and K33N; Gallus gallus [Goto 2008]
- phage T4 induced: study of structural basis of thermal stability; Escherichia coli [Alber 1987]
- pure enzyme, hanging drop vapour diffusion method, 50 or 150 mg/ml enzyme in 0.1 M sodium acetate, pH 4.5, sodium phosphate, pH 6.5, or Tris-HCl, pH 8.5, mixing of 0.0015 ml of protein solution and 0.0015 ml of reservoir solution, equilibration against 0.5 ml of reservoir solutiom, 20°C, crystallization method evaluation using Gly, Ser, Asp, Glu, Arg, ornithine, Lys and glycine ethyl ester as precipitants at pH 4.5, 6.5 and 8.5, X-ray diffraction structure determination and analysis at 1.7-1.8 A resolution; Gallus gallus [Ito 2010]
- purified enzyme in complex with 1-butyl-3-methylimidazoliumtetrafluoroborate, 1-butyl-3-methylimidazolium chloride, 1-butyl-3-methylimidazolium bromide, and 1,3-dimethylimidazolium iodine, 8% protein in 5% NaCl and 0.1 M sodium acetate, pH 4.5, ligands are injected into the protein solution. Supersaturated solutions are obtained by mixing protein stock solutions with precipitant solutions, 4°C, X-ray diffraction structure determination and analysis; Gallus gallus [Dang 2013]
- purified enzyme, hanging drop vapour diffusion method, 0.001 ml of 8 mg/ml protein in 150 mM NaCl and 50 mM HEPES, pH 7.25, is mixed with 0.001 ml of reservoir solutions containing 43-45% ammonium sulfate, 0.01 M cobalt chloride, and 0.1 M MES, pH 6.25-6.5, 22°C, 3 weeks, X-ray diffraction structure determination and analysis at 1.75 A resolution; Salmo salar [Kyomuhendo 2010]
- purified recombinant MdL2, sitting drop vapour diffusion method, 18°C, precipitant solution containing 28% isopropanol, 21% PEG 4000, and 0.115 M sodium citrate pH 4.2, addition of 0.2 M ammonium acetate, 30% 2-methyl-2,2-pentanediol, 0.1 M sodium citrate, pH 5.6, X-ray diffraction structure determination and analysis at 1.9 A resolution, modeling; Musca domestica [Cancado 2010]
- purified recombinant mutant R101D/R115H, 7 mg/ml protein in 10 mM potassium phosphate, pH 6.0, 100 mM NaCl, is mixed with crystallization solution containing 20 mM sodium acetate, pH 4.3, and 1.25 M NaCl, 18°C, 3-4 days, X-ray diffraction structure determination and analysis at 2.04 A resolution, molecular replacement and modeling; Homo sapiens [Gill 2011]
- recombinant bovine stomach lysozyme 2, to 1.5 A resolution. Space group P212121. Stability may be due to negatively charged surfaces, a shortened loop and slat bridges; Bos taurus [Nonaka 2009]
- sitting-drop vapour-diffusion method in the presence of ammonium sulfate or PEG/2-propanol as the precipitant. X-ray diffraction data are collected to a maximum resolution of 1.9 A using synchrotron radiation. The lysozyme 1 crystals belong to the monoclinic space group P2(1), unit-cell parameters a = 36.52, b = 79.44, c = 45.20 A, beta = 102.97°; Musca domestica [Marana 2006]
- sitting-drop vapour-diffusion method in the presence of ammonium sulfate or PEG/2-propanol as the precipitant. X-ray diffraction data are collected to a maximum resolution of 1.9 A using synchrotron radiation. The lysozyme 2 crystals belong to the orthorhombic space group P2(1)2(1)2, unit-cell parameters are a = 73.90, b = 96.40, c = 33.27 A; Musca domestica [Marana 2006]
- the crystal structure of the switch mutant L20/R63A liganded to both methyl- and ethylguanidinium ions is determined at resolutions of 1.7 A and 1.8 A, respectively; Tequatrovirus T4 [Yousef 2006]
- the x-ray structure of the lytic transglycosylase gp144 is determined to 2.5 A resolution, in complex with chitotetraose, (N-acetylglucosamine)4, to 2.6 A resolution; Phikzvirus phiKZ [Fokine 2008]
- using 200 mM MgCl2, 100 mM Tris (pH 8.0) and 20% (w/v) PEG 6000; Anas platyrhynchos [Langley 2018]
- vapor diffusion hanging drop method, crystal structure of the enzyme complexed with a trimer of N-acetylglucosamine to 1.6 A resolution; Ruditapes philippinarum [Goto 2007]
- vapour-diffusion sitting-drop method, structure of lysozyme c in native form and complexed form with (N-acetylglucosamine)3; Musca domestica [Cancado 2007]

Cloning:
- 2 different kinds of transgenic mice containing human lysozyme genomic DNA-based constructs with different signal peptide DNA are respectively established as system models; Homo sapiens [Yu 2006]
- a C-terminal hexahistidine tail Lys44 is overproduced in Escherichia coli; Oenococcus phage fOg44 [Nascimento 2008]
- a large polymannose (Man310GlcNAc2) chain-linked lysozyme is predominantly expressed in Saccharomyces cerevisiae accompanied by small amounts of a core-type oligomannose chain (Man14GlcNAc2)-linked lysozyme in the yeast medium where the extracellular pH is kept at 3.5 or above, while an oligomannose chain lysozyme is preferentially expressed in the yeast medium where the pH is less than 3; Gallus gallus [Manas 2006]
- acmB gene, AcmB devoid of its N-terminal domain, expression in Escherichia coli M15(pREP4), sequencing; Lactococcus lactis [Huard 2003]
- amino acid Ser at the N-terminus; Struthio camelus [Kawamura 2008b]
- DNA and amino acid sequence determination and analysis, phylogenetic analysis; Ictalurus punctatus [Pridgeon 2013]
- DNA and amino acid sequence determination and analysis, recombinant expression in Escherichia coli strain BL21(DE3) and Bacillus subtilis strain WB800, subcloning in Escherichia coli strain DH5alpha; Bacillus licheniformis [Zhang 2014]
- DNA and amino acid sequence determination and analysis, sequence comparisons and phylogenetic analysis; Meretrix lusoria [Kuwano 2013]
- DNA and amino acid sequence determination and analysis, sequence comparisons, phylogenetic tree, expression of enzyme mutants in Pichia pastoris, subcloning in Escherichia coli strain JM109; Alopochen aegyptiaca [Kawamura 2012]
- expressed in Escherichia coli BL21 Star cells; Tequatrovirus T4 [Boura 2017]
- expressed in Escherichia coli BL21(DE3) cells; Hirudo medicinalis, Bemisia tabaci, Penaeus penicillatus, Cristaria plicata [Kurdyumov 2015, Wang 2018, Cai 2019, Dai 2015]
- expressed in Escherichia coli Rosetta (DE3) cells; Apostichopus japonicus [Li 2018]
- expressed in Gallus gallus eggs; Homo sapiens [Wu 2015]
- expressed in Pichia pastoris; Gallus gallus, Homo sapiens, Harmonia axyridis [Matano 2015, Beckert 2016]
- expression in Escherichia coli; Colitis bacteriophage, Canis lupus familiaris, Pseudomonas phage phiKMV, Salmo salar, Helicoverpa armigera [Vasavada 1985, Koshiba 1999, Lavigne 2004, Kyomuhendo 2007, Zhang 2009]
- expression in goat at 67% of human breast milk; Homo sapiens [Brundige 2008]
- expression in human cell lines HeLa and MCF-7; Gallus gallus [Matthias 1982]
- expression in Pichia pastoris; Larimichthys crocea, Homo sapiens, Struthio camelus [Zheng 2006, Li 2007, Kawamura 2006]
- expression in Saccharomyces cerevisiae; Homo sapiens, Gallus gallus [Castanon 1988, Hayakawa 1987, Goto 2008]

References:
[Castanon 1988] Castanon, M.J.; Spevak, W.; Adolf, G.R.; Chlebowicz-Sledziewska, E.; Sledtiewski, A. Cloning of human lysozyme gene and expression in the yeast Saccharomyces cerevisiae (1988), Gene, 66, 223-234.
[Hayakawa 1987] Hayakawa, T.; Toibana, A.; Marumoto, R.; Nakahama, K.; Kikuchi, M.; Fujimoto, K.; Ikehara, M. Expression of human lysozyme in an insoluble form in yeast (1987), Gene, 56, 53-59.
[Matthias 1982] Matthias, P.D.; Renkawitz, R.; Grez, M.; Schutz, G. Transient expression of the chicken lysozyme gene after transfer into human cells (1982), EMBO J., 1, 1207-1212.
[Ries-Kautt 1989] Ries-Kautt, M.M.; Ducruix, A.F. Relative effectiveness of various ions on the solubility and crystal growth of lysozyme (1989), J. Biol. Chem., 264, 745-748.
[Audy 1988] Audy, P.; Trudel, J.; Asselin, A. Purification and characterization of a lysozyme from wheat germ (1988), Plant Sci., 58, 43-50.
[Grinde 1988] Grinde, B.; Jolles, J.; Jolles, P. Purification and characterization of two lysozymes from rainbow trout (Salmo gairdneri) (1988), Eur. J. Biochem., 173, 269-273.
[Alber 1987] Alber, T.; Matthews, W. Structure and thermal stability of phage T4 lysozyme (1987), Methods Enzymol., 154E, 511-533.
[Doucet 1987] Doucet, J.; Benoit, J.P. Molecular dynamics studied by analysis of the X-ray diffuse scattering from lysozyme crystals (1987), Nature, 325, 643-646.
[Dobson 1984] Dobson, D.E.; Prager, E.M.; Wilson, A.C. Stomach lysozymes of ruminants. I. Distribution and catalytic properties (1984), J. Biol. Chem., 259, 11607-11616.
[Pahud 1982] Pahud, J.J.; Widmer, F. Calf rennet lysozyme (1982), Biochem. J., 201, 661-664.
[Jensen 1972] Jensen, H.B.; Kleppe, K. Effect of ionic strength, pH, amines, and divalent cations on the lytic activity of T 4 lysozyme (1972), Eur. J. Biochem., 28, 116-122.
[Carroll 1979] Carroll, S.F.; Martinez, R.J. Purification and properties of rabbit alveolar macrophage lysozyme (1979), Infect. Immun., 24, 460-467.
[Gayen 1977] Gayen, S.K.; Som, S.; Sinha, N.K.; Sen, A. Lysozymes in egg whites of toroises and turtle. Purification and properties of egg white lysozyme of Trionyx gangeticus cuvier (1977), Arch. Biochem. Biophys., 183, 432-442.
[Yonath 1977a] Yonath, A.; Sielecki, A.; Moult, J.; Podjarny, A.; Traub, W. Crystallographic studies of protein denaturation and renaturation. 1. Effects of denaturants on volume and X-ray pattern of cross-linked triclinic lysozyme crystals (1977), Biochemistry, 16, 1413-1417.
[Yonath 1977b] Yonath, A.; Podjarny, A.; Honig, B.; Sielecki, A.; Traub, W. Crystallographic studies of protein denaturation and renaturation. 2. Sodium dodecyl sulfate induced structural changes in triclinic lysozyme (1977), Biochemistry, 16, 1418-1430.
[Tsugita 1971] Tsugita, A. Phage lysozyme and other lytic enzymes (1971), The Enzymes, 3rd Ed. (Boyer, P. D. , ed. ), 5, 343-411.
[Koteswara Rao 1971] Koteswara Rao, G.R.; Burma, D.P. Purification and properties of phage P22-induced lysozyme (1971), J. Biol. Chem., 246, 6474-6479.
[Vasavada 1985] Vasavada, H.A.; Murthy, I.; Padayatty, J.D. Cloning and expression of genes for lysozyme and a 20-kDa protein of colitis bacteriophage (1985), Gene, 34, 9-15.
[Morozova-Roche 1997] Morozova-Roche, L.A.; Arico-Muendel, C.C.; Haynie, D.T.; Emelyanenko, V.I.; Van Dael, H.; Dobson, C.M. Structural characterization and comparison of the native and A-states of equine lysozyme (1997), J. Mol. Biol., 268, 903-921.
[Koshiba 1999] Koshiba, T.; Hayashi, T.; Miwako, I.; Kumagai, I.; Ikura, T.; Kawano, K.; Nitta, K.; Kuwajima, K. Expression of a synthetic gene encoding canine milk lysozyme in Escherichia coli and characterization of the expressed protein (1999), Protein Eng., 12, 429-435.
[Huard 2003] Huard, C.; Miranda, G.; Wessner, F.; Bolotin, A.; Hansen, J.; Foster, S.J.; Chapot-Chartier, M.P. Characterization of AcmB, an N-acetylglucosaminidase autolysin from Lactococcus lactis (2003), Microbiology, 149, 695-705.
[Deshpande 2005] Deshpande, A.; Nimsadkar, S.; Mande, S.C. Effect of alcohols on protein hydration: crystallographic analysis of hen egg-white lysozyme in the presence of alcohols (2005), Acta Crystallogr. Sect. D, 61, 1005-1008.
[Pechkova 2005] Pechkova, E.; Sivozhelezov, V.; Tropiano, G.; Fiordoro, S.; Nicolini, C. Comparison of lysozyme structures derived from thin-film-based and classical crystals (2005), Acta Crystallogr. Sect. D, 61, 803-808.
[Brinkmann 2006] Brinkmann, C.; Weiss, M.S.; Weckert, E. The structure of the hexagonal crystal form of hen egg-white lysozyme (2006), Acta Crystallogr. Sect. D, 62, 349-355.
[Lopez-Jaramillo 2005] Lopez-Jaramillo, F.J.; Perez-Banderas, F.; Hernandez-Mateo, F.; Santoyo-Gonzalez, F. Production, crystallization and X-ray characterization of chemically glycosylated hen egg-white lysozyme (2005), Acta Crystallogr. Sect. F, 61, 435-438.
[Xu 2004] Xu, X.; Kashima, O.; Saito, A.; Azakami, H.; Kato, A. Structural and functional properties of chicken lysozyme fused serine-rich heptapeptides at the C-terminus (2004), Biosci. Biotechnol. Biochem., 68, 1273-1278.
[Pooart 2005] Pooart, J.; Torikata, T.; Araki, T. Enzymatic properties of rhea lysozyme (2005), Biosci. Biotechnol. Biochem., 69, 103-112.
[Lavigne 2004] Lavigne, R.; Briers, Y.; Hertveldt, K.; Robben, J.; Volckaert, G. Identification and characterization of a highly thermostable bacteriophage lysozyme (2004), Cell. Mol. Life Sci., 61, 2753-2759.
[Zhao 2006] Zhao, Y.; Jin, Y.; Lee, W.H.; Zhang, Y. Purification of a lysozyme from skin secretions of Bufo andrewsi (2006), Comp. Biochem. Physiol. C, 142, 46-52.
[Higman 2004] Higman, V.A.; Boyd, J.; Smith, L.J.; Redfield, C. Asparagine and glutamine side-chain conformation in solution and crystal: a comparison for hen egg-white lysozyme using residual dipolar couplings (2004), J. Biomol. NMR, 30, 327-346.
[Curcio 2005] Curcio, E.; Simone, S.; di Profio, G.; Drioli, E.; Cassetta, A.; Lamba, D. Membrane crystallization of lysozyme under forced solution flow (2005), J. Membr. Sci., 257, 134-143.
[van de Weert 2004] van de Weert, M.; Andersen, M.B.; Frokjaer, S. Complex coacervation of lysozyme and heparin: complex characterization and protein stability (2004), Pharm. Res., 21, 2354-2359.
[Marana 2006] Marana, S.R.; Cancado, F.C.; Valerio, A.A.; Ferreira, C.; Terra, W.R.; Barbosa, J.A. Crystallization, data collection and phasing of two digestive lysozymes from Musca domestica (2006), Acta Crystallogr. Sect. F, 62, 750-752.
[Zheng 2006] Zheng, Q.; Gong, T.; Sun, X.; Zhang, Z.R. Synthesis, characterization and in vitro evaluation of triptolide-lysozyme conjugate for renal targeting delivery of triptolide (2006), Arch. Pharm. Res., 29, 1164-1170.
[Li 2007] Li, S.; Li, B.; Fei, Y.; Jiang, D.; Sheng, Y.; Sun, Y.; Zhang, J. Exon grafting yields a "two active-site" lysozyme (2007), Biochem. Biophys. Res. Commun., 358, 997-1001.
[Cheng 2006] Cheng, Y.C.; Lobo, R.F.; Sandler, S.I.; Lenhoff, A.M. Kinetics and equilibria of lysozyme precipitation and crystallization in concentrated ammonium sulfate solutions (2006), Biotechnol. Bioeng., 94, 177-188.
[Kyomuhendo 2007] Kyomuhendo, P.; Myrnes, B.; Nilsen, I.W. A cold-active salmon goose-type lysozyme with high heat tolerance (2007), Cell. Mol. Life Sci., 64, 2841-2847.
[Thammasirirak 2006] Thammasirirak, S.; Ponkham, P.; Preecharram, S.; Khanchanuan, R.; Phonyothee, P.; Daduang, S.; Srisomsap, C.; Araki, T.; Svasti, J. Purification, characterization and comparison of reptile lysozymes (2006), Comp. Biochem. Physiol. C, 143, 209-217.
[Manas 2006] Manas, P.; Munoz, B.; Sanz, D.; Condon, S. Inactivation of lysozyme by ultrasonic waves under pressure at different temperatures (2006), Enzyme Microb. Technol., 39, 1177-1182.
[Miyauchi 2006] Miyauchi, K.; Matsumiya, M.; Mochizuki, A. Purification and characterization of lysozyme from purple washington clam Saxidomus purpuratus (2006), Fish. Sci., 72, 1300-1305.
[Miyauchi 2007] Miyauchi, K.; Tsubuku, N.; Matsumiya, M.; Mochizuki, A. Characterization of lysozymes from three shellfish (2007), Fish. Sci., 73, 1404-1406.
[Yaghoubi 2007] Yaghoubi, H.; Khajeh, K.; Hosseinkhani, S.; Ranjbar, B.; Naderi-Manesh, H. Application of zero-length cross-linking to form lysozyme, horseradish peroxidase and lysozyme-peroxidase dimers: Activity and stability (2007), Int. J. Biol. Macromol., 41, 624-630.
[Nascimento 2008] Nascimento, J.G.; Guerreiro-Pereira, M.C.; Costa, S.F.; Sao-Jose, C.; Santos, M.A. Nisin-triggered activity of Lys44, the secreted endolysin from Oenococcus oeni phage fOg44 (2008), J. Bacteriol., 190, 457-461.
[Kawamura 2006] Kawamura, S.; Ohno, K.; Ohkuma, M.; Chijiiwa, Y.; Torikata, T. Experimental verification of the crucial roles of Glu73 in the catalytic activity and structural stability of goose type lysozyme (2006), J. Biochem., 140, 75-85.
[Goto 2007] Goto, T.; Abe, Y.; Kakuta, Y.; Takeshita, K.; Imoto, T.; Ueda, T. Crystal structure of Tapes japonica lysozyme with substrate analogue: structural basis of the catalytic mechanism and manifestation of its chitinase activity accompanied by quaternary structural change (2007), J. Biol. Chem., 282, 27459-27467.
[Yu 2006] Yu, Z.; Meng, Q.; Yu, H.; Fan, B.; Yu, S.; Fei, J.; Wang, L.; Dai, Y.; Li, N. Expression and bioactivity of recombinant human lysozyme in the milk of transgenic mice (2006), J. Dairy Sci., 89, 2911-2918.
[Lerbret 2007] Lerbret, A.; Bordat, P.; Affouard, F.; Hedoux, A.; Guinet, Y.; Descamps, M. How do trehalose, maltose, and sucrose influence some structural and dynamical properties of lysozyme? Insight from molecular dynamics simulations (2007), J. Phys. Chem. B, 111, 9410-9420.
[Cancado 2007] Cancado, F.C.; Valerio, A.A.; Marana, S.R.; Barbosa, J.A. The crystal structure of a lysozyme c from housefly Musca domestica, the first structure of a digestive lysozyme (2007), J. Struct. Biol., 160, 83-92.
[Yousef 2006] Yousef, M.S.; Bischoff, N.; Dyer, C.M.; Baase, W.A.; Matthews, B.W. Guanidinium derivatives bind preferentially and trigger long-distance conformational changes in an engineered T4 lysozyme (2006), Protein Sci., 15, 853-861.
[Fokine 2008] Fokine, A.; Miroshnikov, K.A.; Shneider, M.M.; Mesyanzhinov, V.V.; Rossmann, M.G. Structure of the bacteriophage phi KZ lytic transglycosylase gp144 (2008), J. Biol. Chem., 283, 7242-7250.
[Zhang 2009] Zhang, Y.; Huang, J.; Zhou, B.; Zhang, C.; Liu, W.; Miao, X.; Huang, Y. Up-regulation of lysozyme gene expression during metamorphosis and immune challenge of the cotton bollworm, Helicoverpa armigera (2009), Arch. Insect Biochem. Physiol., 70, 18-29.
[Matsushita 2008] Matsushita, I.; Yanase, H. A novel thermophilic lysozyme from bacteriophage phiIN93 (2008), Biochem. Biophys. Res. Commun., 377, 89-92.
[Yum 2009] Yum, S.; Kim, M.J.; Xu, Y.; Jin, X.L.; Yoo, H.Y.; Park, J.W.; Gong, J.H.; Choe, K.M.; Lee, B.L.; Ha, N.C. Structural basis for the recognition of lysozyme by MliC, a periplasmic lysozyme inhibitor in Gram-negative bacteria (2009), Biochem. Biophys. Res. Commun., 378, 244-248.
[Kawamura 2008b] Kawamura, S.; Ohkuma, M.; Chijiiwa, Y.; Kohno, D.; Nakagawa, H.; Hirakawa, H.; Kuhara, S.; Torikata, T. Role of disulfide bonds in goose-type lysozyme (2008), FEBS J., 275, 2818-2830.
[Nonaka 2009] Nonaka, Y.; Akieda, D.; Aizawa, T.; Watanabe, N.; Kamiya, M.; Kumaki, Y.; Mizuguchi, M.; Kikukawa, T.; Demura, M.; Kawano, K. X-ray crystallography and structural stability of digestive lysozyme from cow stomach (2009), FEBS J., 276, 2192-2200.
[Annunziata 2008] Annunziata, O.; Payne, A.; Wang, Y. Solubility of lysozyme in the presence of aqueous chloride salts: common-ion effect and its role on solubility and crystal thermodynamics (2008), J. Am. Chem. Soc., 130, 13347-13352.
[Goto 2008] Goto, T.; Ohkuri, T.; Shioi, S.; Abe, Y.; Imoto, T.; Ueda, T. Crystal structures of K33 mutant hen lysozymes with enhanced activities (2008), J. Biochem., 144, 619-623.
[Hirakawa 2008] Hirakawa, H.; Ochi, A.; Kawahara, Y.; Kawamura, S.; Torikata, T.; Kuhara, S. Catalytic reaction mechanism of goose egg-white lysozyme by molecular modelling of enzyme-substrate complex (2008), J. Biochem., 144, 753-761.
[Siritapetawee 2009] Siritapetawee, J.; Thammasirirak, S.; Robinson, R.C.; Yuvaniyama, J. The 1.9 A X-ray structure of egg-white lysozyme from Taiwanese soft-shelled turtle (Trionyx Sinensis Wiegmann) exhibits structural differences from the standard chicken-type lysozyme (2009), J. Biochem., 145, 193-198.
[Brundige 2008] Brundige, D.R.; Maga, E.A.; Klasing, K.C.; Murray, J.D. Lysozyme transgenic goats milk influences gastrointestinal morphology in young pigs (2008), J. Nutr., 138, 921-926.
[Iwai 2008] Iwai, W.; Yagi, D.; Ishikawa, T.; Ohnishi, Y.; Tanaka, I.; Niimura, N. Crystallization and evaluation of hen egg-white lysozyme crystals for protein pH titration in the crystalline state (2008), J. Synchrotron Radiat., 15, 312-315.
[Nonaka 2008] Nonaka, Y.; Aizawa, T.; Akieda, D.; Yasui, M.; Watanabe, M.; Watanabe, N.; Tanaka, I.; Kamiya, M.; Mizuguchi, M.; Demura, M.; Kawano, K. Spontaneous asparaginyl deamidation of canine milk lysozyme under mild conditions (2008), Proteins, 72, 313-322.
[Niu 2010] Niu, S.; Luo, M.; Huang, A.; Yin, Y.; Wang, D. Purification, crystallization and preliminary X-ray studies of the putative lysozyme SP0987 from Streptococcus pneumoniae (2010), Acta Crystallogr. Sect. F, 66, 286-288.
[Martinez-Fleites 2009] Martinez-Fleites, C.; Korczynska, J.E.; Davies, G.J.; Cope, M.J.; Turkenburg, J.P.; Taylor, E.J. The crystal structure of a family GH25 lysozyme from Bacillus anthracis implies a neighboring-group catalytic mechanism with retention of anomeric configuration (2009), Carbohydr. Res., 344, 1753-1757.
[Helland 2009] Helland, R.; Larsen, R.L.; Finstad, S.; Kyomuhendo, P.; Larsen, A.N. Crystal structures of g-type lysozyme from Atlantic cod shed new light on substrate binding and the catalytic mechanism (2009), Cell. Mol. Life Sci., 66, 2585-2598.
[Byrne 2010] Byrne, N.; Angell, C.A. The solubility of hen lysozyme in ethylammonium nitrate/H2O mixtures and a novel approach to protein crystallization (2010), Molecules, 15, 793-803.
[Ito 2010] Ito, L.; Shiraki, K.; Yamaguchi, H. Amino acids and glycine ethyl ester as new crystallization reagents for lysozyme (2010), Acta Crystallogr. Sect. F, 66, 750-754.
[Cancado 2010] Cancado, F.C.; Barbosa, J.A.; Marana, S.R. Role of the triad N46, S106 and T107 and the surface charges in the determination of the acidic pH optimum of digestive lysozymes from Musca domestica (2010), Comp. Biochem. Physiol. B, 155, 387-395.
[Kyomuhendo 2010] Kyomuhendo, P.; Myrnes, B.; Brandsdal, B.O.; Smalas, A.O.; Nilsen, I.W.; Helland, R. Thermodynamics and structure of a salmon cold active goose-type lysozyme (2010), Comp. Biochem. Physiol. B, 156, 254-263.
[Moghadam 2011] Moghadam, T.T.; Ranjbar, B.; Khajeh, K.; Etezad, S.M.; Khalifeh, K.; Ganjalikhany, M.R. Interaction of lysozyme with gold nanorods: conformation and activity investigations (2011), Int. J. Biol. Macromol., 49, 629-636.
[Gill 2011] Gill, A.; Scanlon, T.C.; Osipovitch, D.C.; Madden, D.R.; Griswold, K.E. Crystal structure of a charge engineered human lysozyme having enhanced bactericidal activity (2011), PLoS ONE, 6, e16788.
[Permyakov 2010] Permyakov, S.; Khokhlova, T.; Uversky, V.; Permyakov, E. Analysis of Ca2+/Mg2+ selectivity in alpha-lactalbumin and Ca2+-binding lysozyme reveals a distinct Mg2+-specific site in lysozyme (2010), Proteins, 78, 2609-2624.
[Dang 2013] Dang, L.P.; Fang, W.Z.; Li, Y.; Wang, Q.; Xiao, H.Z.; Wang, Z.Z. Ionic liquid-induced structural and activity changes in hen egg white lysozyme (2013), Appl. Biochem. Biotechnol., 169, 290-300.
[Kawamura 2012] Kawamura, S.; Toshima, G.; Chijiiwa, Y.; Torikata, T.; Araki, T. Amino acid sequence of Egyptian goose egg-white lysozyme and effects of amino acid substitution on the enzymatic activity (2012), Biosci. Biotechnol. Biochem., 76, 691-698.
[Kuwano 2013] Kuwano, Y.; Yoneda, K.; Kawaguchi, Y.; Araki, N.; Araki, T. The complete amino acid sequence and enzymatic properties of an i-type lysozyme isolated from the common orient clam (Meretrix lusoria) (2013), Biosci. Biotechnol. Biochem., 77, 2269-2277.
[Pridgeon 2013] Pridgeon, J.W.; Klesius, P.H.; Dominowski, P.J.; Yancey, R.J.; Kievit, M.S. Recombinant goose-type lysozyme in channel catfish: lysozyme activity and efficacy as plasmid DNA immunostimulant against Aeromonas hydrophila infection (2013), Fish Shellfish Immunol., 35, 1309-1319.
[Kim 2012] Kim, M.; Park, M.; Jeong, Y. Purification and characterization of lysozyme from filipino venus, Ruditapes philippinarum (2012), Food Sci. Biotechnol., 21, 1463-1468.
[Zhang 2014] Zhang, H.; Fu, G.; Zhang, D. Cloning, characterization, and production of a novel lysozyme by different expression hosts (2014), J. Microbiol. Biotechnol., 24, 1405-1412.
[Langley 2017] Langley, D.; Crossett, B.; Schofield, P.; Jackson, J.; Zeraati, M.; Maltby, D.; Christie, M.; Burnett, D.; Brink, R.; Goodnow, C.; Christ, D. Structural basis of antigen recognition Crystal structure of duck egg lysozyme (2017), Acta Crystallogr. Sect. D, 73, 910-920 .
[Atakisi 2018] Atakisi, H.; Moreau, D.; Thorne, R. Effects of protein-crystal hydration and temperature on side-chain conformational heterogeneity in monoclinic lysozyme crystals (2018), Acta Crystallogr. Sect. D, 74, 264-278 .
[Manikandan 2015] Manikandan, M.; Balasubramaniam, R.; Chun, S.C. A single-step purification of cauliflower lysozyme and its dual role against bacterial and fungal plant pathogens (2015), Appl. Biochem. Biotechnol., 177, 556-566 .
[Kurdyumov 2015] Kurdyumov, A.S.; Manuvera, V.A.; Baskova, I.P.; Lazarev, V.N. A comparison of the enzymatic properties of three recombinant isoforms of thrombolytic and antibacterial protein - Destabilase-Lysozyme from medicinal leech (2015), BMC Biochem., 16, 27 .
[Langley 2018] Langley, D.B.; Christ, D. Crystal structure of duck egg lysozyme isoform II (DEL-II) (2018), BMC Struct. Biol., 18, 10 .
[Tihonov 2015] Tihonov, M.M.; Milyaeva, O.Y.; Noskov, B.A. Dynamic surface properties of lysozyme solutions. Impact of urea and guanidine hydrochloride (2015), Colloids Surf. B Biointerfaces, 129, 114-120 .
[Matano 2015] Matano, M.; Nakajima, K.; Kashiwagi, Y.; Udaka, S.; Maehashi, K. Sweetness characterization of recombinant human lysozyme (2015), Comp. Biochem. Physiol. B, 188, 8-14 .
[Wang 2018] Wang, Z.Z.; Zhan, L.Q.; Chen, X.X. Two types of lysozymes from the whitefly Bemisia tabaci Molecular characterization and functional diversification (2018), Dev. Comp. Immunol., 81, 252-261 .
[Li 2018] Li, C.; Zhao, Y.; Liu, T.; Huang, J.; Zhang, Q.; Liu, B.; Xiao, S.; Wang, H.; Liu, B.; Wang, J.; Cong, L. The distribution and function characterization of the i type lysozyme from Apostichopus japonicus (2018), Fish Shellfish Immunol., 74, 419-425 .
[Cai 2019] Cai, S.; Zhang, Y.; Wu, F.; Wu, R.; Yang, S.; Li, Y.; Xu, Y. Identification and functional characterization of a c-type lysozyme from Fenneropenaeus penicillatus (2019), Fish Shellfish Immunol., 88, 161-169 .
[Beckert 2016] Beckert, A.; Wiesner, J.; Schmidtberg, H.; Lehmann, R.; Baumann, A.; Vogel, H.; Vilcinskas, A. Expression and characterization of a recombinant i-type lysozyme from the harlequin ladybird beetle Harmonia axyridis (2016), Insect Mol. Biol., 25, 202-215 .
[Sheng 2016] Sheng, L.; Wang, J.; Huang, M.; Xu, Q.; Ma, M. The changes of secondary structures and properties of lysozyme along with the egg storage (2016), Int. J. Biol. Macromol., 92, 600-606 .
[Dai 2015] Dai, W.; Wu, D.; Zhang, M.; Wen, C.; Xie, Y.; Hu, B.; Jian, S.; Zeng, M.; Tao, Z. Molecular cloning and functional characterization of a novel i-type lysozyme in the freshwater mussel Cristaria plicata (2015), Microbiol. Immunol., 59, 744-755 .
[Oliveira Silva 2015] Oliveira Silva, C.; Petersen, S.B.; Pinto Reis, C.; Rijo, P.; Molpeceres, J.; Vorum, H.; Neves-Petersen, M.T. Lysozyme photochemistry as a function of temperature. The protective effect of nanoparticles on lysozyme photostability (2015), PLoS ONE, 10, e0144454 .
[Wu 2015] Wu, H.; Cao, D.; Liu, T.; Zhao, J.; Hu, X.; Li, N. Purification and characterization of recombinant human lysozyme from eggs of transgenic chickens (2015), PLoS ONE, 10, e0146032 .
[Yang 2019] Yang, T.; Lesnierowski, G. Changes in selected physicochemical properties of lysozyme modified with a new method using microwave field and oxidation (2019), PLoS ONE, 14, e0213021 .
[Boura 2017] Boura, E.; Baumlova, A.; Chalupska, D.; Dubankova, A.; Klima, M. Metal ions-binding T4 lysozyme as an intramolecular protein purification tag compatible with X-ray crystallography (2017), Protein Sci., 26, 1116-1123 .
[Sharma 2016] Sharma, P.; Verma, N.; Singh, P.K.; Korpole, S.; Ashish, S. Characterization of heat induced spherulites of lysozyme reveals new insight on amyloid initiation (2016), Sci. Rep., 6, 22475 .